HLA-C allotypes interactions with KIR on dNK cells
Homo sapiens pathway, WikiPathways WP5580
Classified as: female reproductive system disease; extravillous trophoblast; tumor necrosis factor superfamily mediated signaling pathway; altered tumor necrosis factor mediated signaling pathway; signaling pathway; pre-natural killer cell

In decidual NK (dNK) cells, killer-cell immunoglobulin-like receptors (KIRs) interact with HLA-C allotypes on extravillous trophoblast (EVT) cells to modulate immune responses at the maternal–fetal interface. Inhibitory KIRs transmit signals through immunoreceptor tyrosine-based inhibitory motifs (ITIMs), which recruit SHP-1 and SHP-2 phosphatases to suppress activation pathways. Conversely, activating KIRs signal via the adaptor protein DAP12, whose ITAM motifs recruit SYK kinase, leading to downstream activation of LAT, SLP-76, VAV1, PLC-γ1, and NF-κB. This cascade promotes cytokine production and functional activation of dNK cells.
Additionally, KIR signaling has been linked to repeated pregnancy loss (RPL), suggesting coordination between immune signaling and placental development mediated by dNK cells. The exact origin of dNK cells (phenotype CD56⁺⁺ (bright) CD16⁻) is still uncertain. Some studies suggest they may arise from CD34⁺ progenitor cells, while others propose that peripheral blood NK (pbNK) cells or local NK precursors give rise to uterine NK (uNK) cells. These uNK cells may then differentiate into either endometrial NK (eNK) cells, which are present before pregnancy, or decidual NK (dNK) cells, which appear during early pregnancy.

How the pathway is wired:
- ELF3 stimulates NLRP7
- ELF3 inhibits NLRP2
- ELF3 stimulates HLA-C
- NLRP7 stimulates HLA-C
- HLA-C -- HLA-C {C1} (Trancriptomic data does not diffirentiate between HLA-C1 and C2 allotypes.)
- HLA-C -- HLA-C {C2} (Trancriptomic data does not diffirentiate between HLA-C1 and C2 allotypes.)
- HLA-C {C1} binds KIR2DS1 (dashed line; No affinity binding of HLA-C1 to KIR2DS1; PMID PMC9334850.)
- HLA-C {C2} binds KIR2DL1 {P} (High-affinity interaction between HLA-C2 and KIR2DL1; CD107a degranulation assay, Flow cytometry evidence; ECO:0000268; PMID 27956621)
- KIR2DL1 {P} leads to SHP-1 (PTPN6) (Phosphorylated ITIM recruits SHP-1 via their SH2 domains, initiating inhibitory signaling; fluorescence resonance energy transfer evidence; Inferred from Human NK cell line (YTS) expressing KIR2DL1; ECO:0001048; PMID 29449322)
- KIR2DL1 {P} leads to SHP-2 (PTPN2) (Phosphorylated ITIM recruits SHP via their SH2 domains, initiating inhibitory signaling; fluorescence resonance energy transfer evidence; Inferred from pbNK cells; ECO:0001048; PMID 21070852)
- HLA-C {C1} binds KIR2DL1 {P} (dashed line; None/ very low affinity binding of KIR2DL1 to HLA-C1; PMID PMC9334850)
- HLA-C {C1} binds KIR2DL3 {P} (Binding HLA-C1 to KIR2DL3; functional complementation evidence; ECO:0000012; PMID 27956621)
- HLA-C {C1} binds KIR2DL2 {P} (Binding KIR2DL2 to HLA-C1; functional complementation evidence; ECO:0000012; PMID 27956621)
- KIR2DL3 {P} leads to (SHP-1 (PTPN6), SHP-2 (PTPN2)) (Phosphorylated ITIM recruits SHP-1 via their SH2 domains, initiating inhibitory signaling; Flow cytometry evidence and biological system reconstruction evidence based on inference from background; inferred from human pbNK cells; ECO:0000268, ECO:0005547; PMID 26467237)
- (SHP-1 (PTPN6), SHP-2 (PTPN2)) catalyses VAV1 {P} (SHP-1/2 dephosphorylate Vav1 blocking activation signals; immunofluorescence evidence; Inferred from human NK cells; ECO:0000007; PMID 29449322)
- (SHP-1 (PTPN6), SHP-2 (PTPN2)) catalyses SLP-76 (LCP2) {P} (SHP-1/2 dephosphorylate SLP-76, blocking activation signals; co-immunoprecipitation evidence; Inferred from human NK cells; ECO:0000070; PMID 23071622)
- VAV1 {P} modifies VAV1 (Reduced degranulation; combinatorial experimental and author inference evidence; ECO:0007011; PMID 35561968)
- SLP-76 (LCP2) {P} modifies SLP-76 (LCP2) (combinatorial experimental and author inference evidence; ECO:0007011; PMID 23071622)
- KIR2DL2 {P} leads to (SHP-1 (PTPN6), SHP-2 (PTPN2)) (Phosphorylated ITIM recruits SHP-1 via their SH2 domains, initiating inhibitory signaling; Flow cytometry evidence and biological system reconstruction evidence based on inference from background; Inferred from human pbNK cells; ECO:0000268, ECO:0005547; PMID 26467237)
- HLA-C {C2} binds KIR2DS1 (Affinity binding of HLA-C2 to KIR2DS1; flow cytometry evidence; ECO:0000268; PMID PMC9334850.)
- NLRP2 inhibits HLA-C
- cell leads to cell (stimulated by Microenvironment; PMID 10.1073/pnas.1016257108, 10.1093/ humrep/del456, doi: 10.1016/ j.rbmo.2012.05.001)
- cell is converted to cell (CD56brightCD16- phenotype (dNK cell); PMID DOI: 10.3389/fimmu.2019.01397)
- cell is converted to cell (PMID 33617461)
- cell leads to cell (PMID 10.1073/pnas.0611098104, 10.4049/jimmunol.1202582)
- cell leads to cell (in vitro assay evidence; ECO:0000181; PMID doi: 10.4049/ jimmunol.1001637)
- (DAP12 (TYROBP) {P}, KIR2DS1) leads to Syk (Phosphorylation of ITAM recruites and activates Syk; flow cytometry evidence; ECO:0000268; PMID 35561968)
- Syk catalyses LAT {P} (siRNA knockdown, Western blot for LAT phosphorylation; qualitative western immunoblotting evidence; ECO:0000112; PMID 22786724)
- Syk catalyses SLP-76 (LCP2) {P} (co-immunoprecipitation evidence; ECO:0000070; PMID 35561968)
- LAT {P} leads to [PI3K-Akt Pathway] (LAT activation leads to activation of PI3K-Akt pathway; Inferred from human NK cells; PMID DOI: 10.4049/jimmunol.166.9.5654)
- [PI3K-Akt Pathway] leads to Promotes metabolism and cytokine production (inhibited by (SHP-1 (PTPN6), SHP-2 (PTPN2)))
- Promotes metabolism and cytokine production stimulates [VEGF-A]
- [VEGF-A] leads to [VEGFA-VEGFR2 Pathway] (VEGF-A stimulates the VEGF-A/VEGFR-2 signaling pathway; ECO:0007011; PMID 26327470)
- SLP-76 (LCP2) {P} leads to PLC-γ1 (PLCG1) (small interfering RNA knockdown evidence; ECO:0001583; Inferred from human NK cells; PMID 22786724)
- SLP-76 (LCP2) {P} catalyses VAV1 {P} (Vav1 activation by SLP-76; co-immunoprecipitation evidence and qualitative western immunoblotting evidence; ECO:0000070, ECO:0000112; PMID 22786724)
- PLC-γ1 (PLCG1) leads to DAG (PRKCA) (qualitative western immunoblotting evidence; ECO:0000112; PMID PMC5206558)
- PLC-γ1 (PLCG1) leads to IP3 (ITPR1) (combinatorial experimental and author inference evidence; ECO:0007011; PMID DOI: 10.4049/jimmunol.166.9.5654)
- DAG (PRKCA) leads to Ca²⁺ (PKC (PRKCQ)) (Inferred from pbNK cells; combinatorial experimental and author inference evidence; ECO:0007011; PMID DOI: 10.4049/jimmunol.166.9.5654)
- Ca²⁺ (PKC (PRKCQ)) stimulates [NF-kb] (NF-kB pathway activation; combinatorial experimental and author inference evidence; ECO:0007011; PMID DOI: 10.4049/jimmunol.166.9.5654)
- [NF-kb] stimulates (GM-CSF (CSF2), IFN-γ (IFNG), TNF-α) (combinatorial experimental and author inference evidence; ECO:0007011; PMID DOI: 10.4049/jimmunol.166.9.5654)
- IP3 (ITPR1) leads to endoplasmic reticulum (combinatorial experimental and author inference evidence; ECO:0007011; PMID DOI: 10.4049/jimmunol.166.9.5654)
- endoplasmic reticulum leads to Ca²⁺ (Inferred from human pbNK cell; flow cytometry evidence; ECO:0000268; PMID DOI: 10.4049/jimmunol.166.9.5654)
- VAV1 {P} leads to RAC1 (small interfering RNA knockdown evidence and knockout phenotypic evidence; ECO:0001583 ,ECO:0001091; PMID 34392531)
- RAC1 leads to Degranulation (Rac1 activation is required for the granule dynamics underlying NK cell degranulation; Flow cytometry, enzyme assays; PMID 34392531)
- FYN catalyses KIR2DL1 {P} (ITIM phosphorylation; mass spectrometry evidence; Inferred from human pbNK cells; ECO:0001096; PMID 29512837)
- FYN catalyses DAP12 (TYROBP) {P} (Phosphorylate tyrosine residues in ITAM; mass spectrometry evidence; Inferred from human pbNK cells; ECO:0001096; PMID PMC5206558, 29512837)
- FYN catalyses KIR2DL3 {P} (ITIM phosphorylation; Mass spectometry evidence; Inferred from human pbNK cells; ECO:0001096; PMID 29512837)
- FYN catalyses KIR2DL2 {P} (ITIM phosphorylation; Mass spectometry evidence; Inferred from human pbNK cells; ECO:0001096; PMID 29512837)
- [MAPK Pathway] leads to Cell proliferation (promoted by LAT {P}; inhibited by (SHP-1 (PTPN6), SHP-2 (PTPN2)); Functional readout; PMID DOI: 10.4049/jimmunol.166.9.5654)
- TNF-α leads to [TNF-alpha signaling] (ECO:0007011)
- IFN-γ (IFNG) leads to [Type II interferon signaling] (ECO:0007011)

Also drawn, without a connecting line: EVT cell; CD34(+); NK-precursor cell; PBNK cell; uNK cell; dNK cell; eNK cell

Members (24): HLA-C, CSF2, PRKCA, LCP2, IFNG, SYK, NLRP2, PLCG1, VAV1, PTPN6, PTPN2, PRKCQ, TNF, KIR2DL1, ELF3, FYN, LAT, RAC1, NLRP7, ITPR1, TYROBP, KIR2DL2, KIR2DS1, KIR2DL3

Linked pathways: VEGF-A; MAPK Pathway; VEGFA-VEGFR2 Pathway; NF-kb; PI3K-Akt Pathway; TNF-alpha signaling; Type II interferon signaling
Diagram labels: Legend; RPL-Associated Signaling Protein; No Binding; Derived from transcriptomics data; Cell Diffirentiation
Notes on components:
- uNK cell: Uterine natural killer cell. A natural killer cell that is part of the uterus, specifically within the endometrium during the non-pregnant state and in the decidua during pregnancy. This cell exhibits dynamic changes in frequency throughout the menstrual cycle, with lower levels during menstruation and a significant increase during the mid-secretory phase and early pregnancy.
- uNK cell: Cell type ontology: CL:4052028
- GM-CSF (CSF2): Enhances trophoblast motility
- GM-CSF (CSF2): Transwell assays with conditioned media
- IFN-γ (IFNG): Robustly produced following activating KIR engagement.
- IFN-γ (IFNG): IFN-γ inhibits trophoblast invasion by inducing apoptosis and suppressing protease activity
- IFN-γ (IFNG): Transcriptome profiling via microarray
- eNK cell: Endometrial natural killer cell. ​​A uterine natural killer subset that is present in the endometrial lining during the non-pregnant state
- eNK cell: Cell type ontology: CL:4052051
- [VEGF-A]: Supports trophoblast growth and vascular remodeling
- NLRP2: Expression: Differentially expressed (significant) Measurement: RNA-seq Role: upstream regulator of HLA-C Source: GSE241792 (ELF3/NLRP7 KO vs WT)
- CD34(+): CD133-positive hematopoietic stem cell is a hematopoietic stem cell that is CD34-positive, CD90-positive, and CD133-positive.
- CD34(+): Cell type ontology: CL:0001024
- [VEGFA-VEGFR2 Pathway]: This pathway is critical for EVT function and spiral artery remodeling, and its disruption is linked to pregnancy complications such as preeclampsia and recurrent pregnancy loss
- TNF-α: Via its action on endometrial stromal cells, TNF-α can also indirectly promote trophoblast invasion by creating a supportive inflammatory environment
- TNF-α: Elevated TNF-α impairs trophoblast migration and invasion
- TNF-α: This duality highlights the importance of tightly regulated TNF-α signaling for successful implantation and placental development
- KIR2DL1 {P}: Cytoplasmic tail contains ITIM motif
- ELF3: Expression: Differentially expressed Measurement: RNA-seq Role: Transcription factor that may regulate HLA-C Source: GSE241792 (ELF3/NLRP7 KO vs WT)
- EVT cell: Extravillous trophoblast. A trophoblast cell that is not part of a placental villous. Extravillous trophoblasts (EVTs), a specialized subset of trophoblast cells, play crucial roles in establishing and sustaining pregnancy.
- EVT cell: Cell type ontology: CL:0008036
- dNK cell: Decidual natural killer cell. A natural killer cell subset that is found in the decidual of the uterus CD56brightCD16- phenotype. This cell type represents the most abundant immune cell type in the decidual during the first trimester of pregnancy.
- dNK cell: Cell type ontology: CL:0002343
- PBNK cell: Peripheral blood natural killer cell. A lymphocyte that can spontaneously kill a variety of target cells without prior antigenic activation via germline encoded activation receptors and also regulate immune responses via cytokine release and direct contact with other cells.
- PBNK cell: Cell type ontology: CL:0000623
- NLRP7: Expression: Differentially expressed (significant) Measurement: RNA-seq Role: upstream regulator of HLA-C Source: GSE241792 (ELF3/NLRP7 KO vs WT)
- DAP12 (TYROBP) {P}: Contains immunoreceptor tyrosine-based activation motif (ITAM)
- [TNF-alpha signaling]: This pathway details the signaling events initiated by TNF-α, including activation of NF-κB, apoptosis, and inflammatory gene expression. While it is not trophoblast-specific, the pathway covers the core mechanisms by which TNF-α regulates immune responses and cell behavior, which are directly relevant to its roles in immune regulation and inhibition of trophoblast invasion.
- NK-precursor cell: CD34 (-)CD117(+)CD94(-) NK precursor cells in the peripheral blood
- NK-precursor cell: Cell type ontology CL:0000823
- [Type II interferon signaling]: The canonical IFN-γ signaling pathway, including JAK/STAT activation and downstream gene regulation. While it does not specifically mention trophoblasts, it shows how IFN-γ can induce gene expression changes leading to apoptosis and immune modulation.
Literature for components:
- GM-CSF (CSF2): PMID 24091323
- IFN-γ (IFNG): PMID 33335575, 24091323
- [VEGFA-VEGFR2 Pathway]: PMID 26327470
- TNF-α: PMID 34790194, 34267676
- DAP12 (TYROBP) {P}: PMID 34016721
References:
- Liu H et al. (2021) Increased expression of IFN-γ in preeclampsia impairs human trophoblast invasion via a SOCS1/JAK/STAT1 feedback loop. Exp Ther Med. PMID 33335575
- Vacca P et al. . PMID 10.1093/ humrep/del456
- Tourdot BE et al. (2013) Immunoreceptor tyrosine-based inhibitory motif (ITIM)-mediated inhibitory signaling is regulated by sequential phosphorylation mediated by distinct nonreceptor tyrosine kinases: a case study involving PECAM-1. Biochemistry. PMID 23418871
- Gil Laborda R et al. (2014) Maternal KIR in combination with paternal HLA-C2 regulate human birth weight. J Immunol. PMID 24778445
- Kim HS et al. . PMID DOI: 10.4049/jimmunol.166.9.5654
- Moesta AK et al. (2016) Expression of KIR2DS1 by decidual natural killer cells increases their ability to control placental HCMV infection. Proc Natl Acad Sci U S A. PMID 27956621
- McMenamin M et al. . PMID doi: 10.1016/ j.rbmo.2012.05.001
- Kim HS et al. (2012) Complementary phosphorylation sites in the adaptor protein SLP-76 promote synergistic activation of natural killer cells. Sci Signal. PMID 22786724
- Dos Passos Junior RR et al. . PMID 34267676
- König S et al. (2018) Natural killer cell cytotoxicity and its regulation by inhibitory receptors. Immunology. PMID 29512837
- Matalon O et al. (2018) Actin retrograde flow controls natural killer cell response by regulating the conformation state of SHP-1. EMBO J. PMID 29449322
- Cerdeira AS et al. . PMID 10.1073/pnas.0611098104
- Li Y et al. (2015) Vascular Endothelial Growth Factor-A (VEGF-A) Mediates Activin A-Induced Human Trophoblast Endothelial-Like Tube Formation. Endocrinology. PMID 26327470
- Xiong S et al. (2013) Maternal uterine NK cell-activating receptor KIR2DS1 enhances placentation. J Clin Invest. PMID 24091323
- Liu HP et al. (2011) Association of supervillin with KIR2DL1 regulates the inhibitory signaling of natural killer cells. Cell Signal. PMID 21070852
- Crespo ÂC et al. . PMID PMC9334850
- Cao L et al. (2012) Quantitative phosphoproteomics reveals SLP-76 dependent regulation of PAG and Src family kinases in T cells. PLoS One. PMID 23071622
- You Y et al. (2021) TNF-α Regulated Endometrial Stroma Secretome Promotes Trophoblast Invasion. Front Immunol. PMID 34790194
- Chapel A et al. . PMID PMC9334850.
- Xiong S et al. . PMID 24091323
- Wu Z et al. (2016) KIR2DL3 and KIR2DL1 show similar impact on licensing of human NK cells. Eur J Immunol. PMID 26467237
- Strunz B et al. (2021) Continuous human uterine NK cell differentiation in response to endometrial regeneration and pregnancy. Sci Immunol. PMID 33617461
- Gu B et al. (2024) HLA-C expression in extravillous trophoblasts is determined by an ELF3-NLRP2/NLRP7 regulatory axis. Proc Natl Acad Sci U S A. PMID 39052836
- Siewiera J et al. . PMID DOI: 10.3389/fimmu.2019.01397
- Crespo ÂC et al. . PMID PMC5206558
- Rettman P et al. (2021) Peptide: MHC-based DNA vaccination strategy to activate natural killer cells by targeting killer cell immunoglobulin-like receptors. J Immunother Cancer. PMID 34016721
- Lynch L et al. (1975) Digitoxin metabolism by rat liver microsomes. Biochem Pharmacol. PMID 10.1073/pnas.1016257108
- Male V et al. . PMID doi: 10.4049/ jimmunol.1001637
- Crespo ÂC et al. (2022) Immunogenomics of Killer Cell Immunoglobulin-Like Receptor (KIR) and HLA Class I: Coevolution and Consequences for Human Health. J Allergy Clin Immunol Pract. PMID 35561968
- Schmoldt A et al. (1975) [Structure-activity relationship of analeptics of the nicethamide type. 8. Synthesis of 2-methyl nicethamide analogs]. Arch Pharm (Weinheim). PMID 10.4049/jimmunol.1202582
- Mace EM et al. (2021) Cereblon regulates NK cell cytotoxicity and migration via Rac1 activation. Eur J Immunol. PMID 34392531